fluoroacetate and fluorothreonine biosynthesis (MetaCyc pathway; reactions matched in BKMS-react)

1. S-adenosyl-L-methionine + fluoride = 5'-deoxy-5'-fluoroadenosine + L-methionine
   enzyme: adenosyl-fluoride synthase (EC 2.5.1.63)
   note: natural substrates
   ids: MetaCyc 2.5.1.63-RXN; SABIO-RK 6766; BRENDA BR47455
2. L-threonine + fluoroacetaldehyde = acetaldehyde + 4-fluoro-L-threonine
   enzyme: fluorothreonine transaldolase (EC 2.2.1.8)
   note: natural substrates
   ids: KEGG R07247; MetaCyc RXN-11747; BRENDA BR47639
3. 5'-deoxy-5'-fluoroadenosine + phosphate = adenine + 5-fluoro-5-deoxy-D-ribose 1-phosphate
   enzyme: purine-nucleoside phosphorylase (EC 2.4.2.1) [Homo sapiens LACC1, PNP; Mus musculus Lacc1, Pnp; Saccharomyces cerevisiae S288C PNP1; Escherichia coli K-12 deoD, pgeF, ppnP, xapA; Bacillus subtilis subsp. subtilis str. 168 deoD, pgeF, punA]
   note: natural substrates
   ids: MetaCyc RXN-11743
4. 5-fluoro-5-deoxy-D-ribose 1-phosphate = 5-fluoro-5-deoxy-D-ribulose 1-phosphate
   enzyme:  (EC 5.3.1)
   note: natural substrates
   ids: MetaCyc RXN-11744
5. 5-fluoro-5-deoxy-D-ribulose 1-phosphate = fluoroacetaldehyde + dihydroxyacetone phosphate
   enzyme: fructose-bisphosphate aldolase (EC 4.1.2.13) [Homo sapiens ALDOA, ALDOB, ALDOC; Mus musculus Aldoa, Aldob, Aldoc; Saccharomyces cerevisiae S288C FBA1; Escherichia coli K-12 fbaB, fbaA; Arabidopsis thaliana FBA4, FBA5, FBA6, FBA7, FBA8, FBA1, FBA2, FBA3; Bacillus subtilis subsp. subtilis str. 168 fbaA]; no enzyme assigned
   note: natural substrates
   ids: MetaCyc RXN-11745; BRENDA BS408207
6. fluoroacetaldehyde + NAD+ + H2O = fluoroacetate + NADH + 2 H+
   enzyme: fluoroacetaldehyde dehydrogenase (EC 1.2.1.69)
   note: natural substrates
   ids: KEGG R07156; MetaCyc RXN-11746; SABIO-RK 8476; BRENDA BR47372
Gene names in square brackets are Swiss-Prot proteins with that EC number.